enviPath rule Arylphosphotriester + Arylphosphodiester + Arylphosphoester > Phenol derivative + Phosphodiester + Phenol derivative + Phosphoester + Phenol derivative: [#8:6][P:4]([#8:8])(=[O:7])[#8:2]-[#6:1]=[#6:5]>>[#6:5]-[#6:1]=[O:2].[#8:6][P:4]([#8:8])([#8])=[O:7]

[#8:6][P:4]([#8:8])(=[O:7])[#8:2]-[#6:1]=[#6:5]
[#6:5]-[#6:1]=[O:2].[#8:6][P:4]([#8:8])([#8])=[O:7]